Isopentenyl diphosphate biosynthesis via DXP pathway in Clostridium perfringens (strain SM101 / Type A)

Class: Isoprenoid biosynthesis

Sub-pathway: isopentenyl diphosphate from 1-deoxy-D-xylulose 5-phosphate
Step 1 of 6: 1-deoxy-D-xylulose 5-phosphate reductoisomerase, gene dxr (CPR_1666), UniProt Q0SSC6, EC 1.1.1.267
  1-deoxy-D-xylulose 5-phosphate + NADPH + H(+) => 2-C-methyl-D-erythritol 4-phosphate + NADP(+) [RHEA:13717]
  Cofactors: Mg(2+), Mn(2+)
  Function: Catalyzes the NADPH-dependent rearrangement and reduction of 1-deoxy-D-xylulose-5-phosphate (DXP) to 2-C-methyl-D-erythritol 4-phosphate (MEP).
  Evidence for the pathway: by sequence model
Step 2 of 6: 2-C-methyl-D-erythritol 4-phosphate cytidylyltransferase, gene ispD (CPR_2426), UniProt Q0SQB9, EC 2.7.7.60
  2-C-methyl-D-erythritol 4-phosphate + CTP + H(+) = 4-CDP-2-C-methyl-D-erythritol + diphosphate [RHEA:13429]
  Function: Catalyzes the formation of 4-diphosphocytidyl-2-C-methyl-D-erythritol from CTP and 2-C-methyl-D-erythritol 4-phosphate (MEP).
  Evidence for the pathway: by sequence model
Step 3 of 6: 4-diphosphocytidyl-2-C-methyl-D-erythritol kinase, gene ispE (CPR_2186), UniProt Q0SQX1, EC 2.7.1.148
  4-CDP-2-C-methyl-D-erythritol + ATP = 4-CDP-2-C-methyl-D-erythritol 2-phosphate + ADP + H(+) [RHEA:18437]
  Function: Catalyzes the phosphorylation of the position 2 hydroxy group of 4-diphosphocytidyl-2C-methyl-D-erythritol.
  Evidence for the pathway: by sequence model
Step 4 of 6: 2-C-methyl-D-erythritol 2,4-cyclodiphosphate synthase, gene ispF (CPR_2302), UniProt Q0SQN0, EC 4.6.1.12
  4-CDP-2-C-methyl-D-erythritol 2-phosphate = 2-C-methyl-D-erythritol 2,4-cyclic diphosphate + CMP [RHEA:23864]
  Cofactors: a divalent metal cation
  Function: Involved in the biosynthesis of isopentenyl diphosphate (IPP) and dimethylallyl diphosphate (DMAPP), two major building blocks of isoprenoid compounds. Catalyzes the conversion of 4-diphosphocytidyl-2-C-methyl-D-erythritol 2-phosphate (CDP-ME2P) to 2-C-methyl-D-erythritol 2,4-cyclodiphosphate (ME-CPP) with a corresponding release of cytidine 5-monophosphate (CMP).
  Evidence for the pathway: by sequence model
Step 6 of 6: 4-hydroxy-3-methylbut-2-enyl diphosphate reductase, gene ispH (CPR_1152), UniProt Q0STT3, EC 1.17.7.4
  isopentenyl diphosphate + 2 oxidized [2Fe-2S]-[ferredoxin] + H2O = (2E)-4-hydroxy-3-methylbut-2-enyl diphosphate + 2 reduced [2Fe-2S]-[ferredoxin] + 2 H(+) [RHEA:24488]
  dimethylallyl diphosphate + 2 oxidized [2Fe-2S]-[ferredoxin] + H2O = (2E)-4-hydroxy-3-methylbut-2-enyl diphosphate + 2 reduced [2Fe-2S]-[ferredoxin] + 2 H(+) [RHEA:24825]
  Cofactors: [4Fe-4S] cluster
  Function: Catalyzes the conversion of 1-hydroxy-2-methyl-2-(E)-butenyl 4-diphosphate (HMBPP) into a mixture of isopentenyl diphosphate (IPP) and dimethylallyl diphosphate (DMAPP). Acts in the terminal step of the DOXP/MEP pathway for isoprenoid precursor biosynthesis.
  Evidence for the pathway: by sequence model
